Ingenuity Pathway Analysis regulator effect networks analysis of differentially expressed (DE) genes between Muc1−/− vs
Influence of the MUC1 Cell Surface Mucin on Gastric Mucosal Gene Expression Profiles in Response to Helicobacter pylori Infection in Mice. Yong H. Sheng, et al. Front Cell Infect Microbiol. 2020;10:343. PMC7393270, F7

Ingenuity Pathway Analysis regulator effect networks analysis of differentially expressed (DE) genes between Muc1−/− vs. wild type gastric tissues at 8 h H. pylori infection showed PPARG up-regulated transport of molecule pathway. Log ratio fold changes of DE genes is shown underneath each gene (red color symbol indicates increased expression). Prediction legend is the same as for .

Text mining of the figure suggests these Homo sapiens genes: PPARG, SLC2A2, SCD, MTTP, FABP2, VDR, FABP1, CXCL3
